Ube3a (MGI:MGI:105098)
GO-CAM causal activity model. Organism: Mus musculus.

Annotated activities:
- Ube3a acts causally upstream of or within sperm entry [PMID 11756548]
- Ube3a acts causally upstream of or within positive regulation of phosphatidylinositol 3-kinase/protein kinase B signal transduction [PMID 16254014]
- Ube3a acts causally upstream of or within prostate gland growth (occurs in prostate gland) [PMID 11756548]
- Ube3a acts causally upstream of or within ubiquitin-dependent protein catabolic process [PMID 16254014]
- Ube3a acts causally upstream of or within protein ubiquitination [PMID 9182527]
- Ube3a acts causally upstream of or within androgen receptor signaling pathway [PMID 16254014]
- Ube3a acts causally upstream of or within positive regulation of transcription by RNA polymerase II [PMID 16254014]
- Ube3a acts causally upstream of or within ovarian follicle development (results in development of ovary follicle) [PMID 11756548]
- Ube3a has protein binding; input Ube2d2a [PMID 9182527]
- Ube3a has protein binding; input Ar [PMID 16254014]
- Ube3a has transcription coactivator activity [PMID 16254014]
- Ube3a has ubiquitin protein ligase activity [PMID 9182527]
Other statements:
- Ube3a (located in cytosol) [PMID 9182527]
- Ube3a (located in nucleus) [PMID 9182527]